Calcium
Cyprinus carpio, Comparative Toxicogenomics Database, MeSH D002118

Effects on cell and tissue processes:
- [bisphenol A affects calcium ion homeostasis] which results in increased abundance of Calcium, in Liver (PMID 33493725)
